Curated chemical-gene interactions, Comparative Toxicogenomics Database
Organism: Drosophila melanogaster

Interactions in context:
- [MEI-9 co-treated with MEI-41] affects the susceptibility to the compound (PMID 7694108)

Compound: 9,10-Dimethyl-1,2-benzanthracene (MeSH D015127)
